Pathway figure: Coagulation and inflammatory response activation during dengue
Paper: Thrombocytopenia in Dengue: Interrelationship between Virus and the Imbalance between Coagulation and Fibrinolysis and Inflammatory Mediators. Elzinandes Leal de Azeredo, et al. Mediators Inflamm. 2015;2015:313842. PMC4427128, F1
Candidate Homo sapiens genes, from OCR of the figure and alias matching: ICAM1, TF, CD40, IL16, CCL2, TFPI

Caption: Coagulation and inflammatory response activation during dengue. DENV infection is often associated with coagulation disorders. The coagulation system is activated by the host immune response. The activation of coagulation system leads to the generation of thrombin and intracellular signaling through PAR; platelet and monocyte activation and recruitment; and increased TF expression on the endothelium and monocytes. The following anticoagulant pathways balance this system: the protein C system, antithrombin (AT), and Tissue Factor Pathway Inhibitor (TFPI). Increased CD62P expression in platelets from dengue patients indicates platelet activation and therefore favors homo- and heterotypic interactions with immune cells and endothelial cells. Additionally, CD40L (CD154) expressing platelets can interact with CD40 on endothelial cells, inducing upregulation of adhesion molecule (e.g., ICAM-1), chemokine secretion (e.g., CCL2), and leukocyte recruitment. Evidence of increased circulating TF levels in dengue patients and increased expression in monocytes from severe patients suggests its importance in disease pathogenesis. The release of inflammatory cytokines leads to activation of the coagulation cascade through the TF pathway. Coagulation factors (e.g., thrombin) activate PAR and amplify proinflammatory cytokine production (e.g., TNF-α, IL-1β, IL-6, and CCL2) and leukocyte migration to the infection site. EPCR: endothelial protein C receptor; TM: thrombomodulin.
